Curated chemical-gene interactions, Comparative Toxicogenomics Database
Organism: Homo sapiens

The compound results in decreased activity of protein:
- ERN1 (PMID 25164867)

Compound: OICR573 (MeSH C000604517)
